MNXR202343: reaction in the MetaNetX namespace

Reaction: reduced [NADH--hemoprotein reductase] (MNXM1090992) + (5S)-hydroxy-(6E,8Z)-octadecadienoate (MNXM1378812) + O2 (MNXM735438) = oxidized [NADH--hemoprotein reductase] (MNXM1090993) + 5-oxo-(6E,8Z)-octadecadienoate (MNXM745350) + 2 H2O (WATER)
Not balanced or not checked.
Compounds:
- reduced [NADH--hemoprotein reductase] (MNXM1090992; rheaG:14893)
- (5S)-hydroxy-(6E,8Z)-octadecadienoate (MNXM1378812; chebi:194458), C18H31O3, charge -1, SMILES CCCCCCCCC/C=C\C=C\[C@@H](O)CCCC(=O)[O-]
- O2 (MNXM735438; chebi:15379), O2, charge 0, SMILES O=O
- oxidized [NADH--hemoprotein reductase] (MNXM1090993; rheaG:14894)
- 5-oxo-(6E,8Z)-octadecadienoate (MNXM745350; chebi:194452), C18H29O3, charge -1, SMILES CCCCCCCCC/C=C\C=C\C(=O)CCCC(=O)[O-]
- H2O (WATER; mnx:WATER), H2O, charge 0, SMILES [H]O[H]

The same reaction in each source database:
- Rhea 75823: (5S)-hydroxy-(6E,8Z)-octadecadienoate + reduced [NADH--hemoprotein reductase] + O2 = 5-oxo-(6E,8Z)-octadecadienoate + oxidized [NADH--hemoprotein reductase] + 2 H2O + H(+)
